Siroheme biosynthesis in Baumannia cicadellinicola subsp. Homalodisca coagulata

Class: Porphyrin-containing compound metabolism

Sub-pathway: precorrin-2 from uroporphyrinogen III
Step 1 of 1: Siroheme synthase, gene cysG (BCI_0215), UniProt Q1LTP4, EC 2.1.1.107, 1.3.1.76, 4.99.1.4
  uroporphyrinogen III + 2 S-adenosyl-L-methionine = precorrin-2 + 2 S-adenosyl-L-homocysteine + H(+) [RHEA:32459]
  precorrin-2 + NAD(+) = sirohydrochlorin + NADH + 2 H(+) [RHEA:15613]
  siroheme + 2 H(+) = sirohydrochlorin + Fe(2+) [RHEA:24360]
  Evidence for the pathway: by sequence model

Sub-pathway: sirohydrochlorin from precorrin-2
Step 1 of 1: Siroheme synthase, gene cysG (BCI_0215), UniProt Q1LTP4, EC 2.1.1.107, 1.3.1.76, 4.99.1.4
  uroporphyrinogen III + 2 S-adenosyl-L-methionine = precorrin-2 + 2 S-adenosyl-L-homocysteine + H(+) [RHEA:32459]
  precorrin-2 + NAD(+) = sirohydrochlorin + NADH + 2 H(+) [RHEA:15613]
  siroheme + 2 H(+) = sirohydrochlorin + Fe(2+) [RHEA:24360]
  Function: Multifunctional enzyme that catalyzes the SAM-dependent methylations of uroporphyrinogen III at position C-2 and C-7 to form precorrin-2 via precorrin-1. Then it catalyzes the NAD-dependent ring dehydrogenation of precorrin-2 to yield sirohydrochlorin. Finally, it catalyzes the ferrochelation of sirohydrochlorin to yield siroheme.
  Evidence for the pathway: by sequence model

Sub-pathway: siroheme from sirohydrochlorin
Step 1 of 1: Siroheme synthase, gene cysG (BCI_0215), UniProt Q1LTP4, EC 2.1.1.107, 1.3.1.76, 4.99.1.4
  uroporphyrinogen III + 2 S-adenosyl-L-methionine = precorrin-2 + 2 S-adenosyl-L-homocysteine + H(+) [RHEA:32459]
  precorrin-2 + NAD(+) = sirohydrochlorin + NADH + 2 H(+) [RHEA:15613]
  siroheme + 2 H(+) = sirohydrochlorin + Fe(2+) [RHEA:24360]
  Evidence for the pathway: by sequence model
